Aire: innate immunity interactions
Curated in InnateDB. Organism: Mus musculus.

Aire interacts with ALOX12 (physical association; ALOX12 dna). chromatin immunoprecipitation assay, epithelial cell, embryonic kidney cell line, PMID 24464130
Aire interacts with ATF7IP (physical association). coimmunoprecipitation, epithelial cell, embryonic kidney cell line, PMID 24464130
Aire interacts with KRT14 (physical association; KRT14 dna). chromatin immunoprecipitation assay, epithelial cell, embryonic kidney cell line, PMID 24464130
Aire interacts with MBD1 (physical association). coimmunoprecipitation, epithelial cell, embryonic kidney cell line, PMID 24464130
Aire interacts with S100A8 (physical association; S100A8 dna). chromatin immunoprecipitation assay, epithelial cell, embryonic kidney cell line, PMID 24464130
Aire interacts with Tlr8 (transcriptional regulation; Tlr8 dna). chromatin immunoprecipitation assay, macrophage, ascites, PMID 21628060
Tlr1 interacts with Aire (transcriptional regulation; Tlr1 dna). chromatin immunoprecipitation assay, macrophage, ascites, PMID 21628060
Tlr3 interacts with Aire (transcriptional regulation; Tlr3 dna). chromatin immunoprecipitation assay, macrophage, ascites, PMID 21628060